Multiple anti-apoptotic targets of the PI3K-Akt survival pathway are activated by epoxyeicosatrienoic acids to protect cardiomyocytes from hypoxia/anoxia
Multiple anti-apoptotic targets of the PI3K-Akt survival pathway are activated by epoxyeicosatrienoic acids to protect cardiomyocytes from hypoxia/anoxia. Anuradha Dhanasekaran, et al. Am J Physiol Heart Circ Physiol. ;294(2):H724-H735. PMC2443685, F12

We have reported that pretreatment with EET increases (i) PI3K activity (ii) phosphorylation of Akt (iii) phosphorylation of BAD (iv) intracellular XIAP and (v) inhibition of activity of caspases-9. Each of these events decreases activity of caspase 3, a late effector, to protect the cardiomyocyte from apoptosis by HR. These targets are known to align in a signaling cascade as illustrated in the schematic. It should be noted that the results do not implicate absence of other pro-survival or mitotic pathways that may also be targeted by EETs.

Text mining of the figure suggests these Homo sapiens genes: BAD, AKT2, EXOSC1, AKT3, AKT1, XIAP, YWHAQ
